MNXR163699: octadecanoyl-[acyl-carrier protein]:KDO2-lipid-IVA O-octadecanoyltransferase

Reaction: a stearoyl-[acp] + H. pylori KDO2-lipid IVA = Acyl-carrier protein + Stearoyl-KDO2-lipid IVA
Not balanced or not checked.
Compounds:
- a stearoyl-[acp] (MNXM6439; metacycM:Stearoyl-ACPs), C32H59N3O9PS*2, charge -1, SMILES [*]N[C@@H](COP(=O)([O-])OCC(C)(C)[C@@H](O)C(=O)NCCC(=O)NCCSC(=O)CCCCCCCCCCCCCCCCC)C([*])=O
- H. pylori KDO2-lipid IVA (MNXM814731; keggC:C22068), C96H178N2O37P2, charge 0, SMILES CCCCCCCCCCCCCCC[C@@H](O)CC(=O)N[C@H]1[C@H](OC[C@H]2O[C@H](OP(=O)(O)O)[C@H](NC(=O)C[C@H](O)CCCCCCCCCCCCCCC)[C@@H](OC(=O)C[C@H](O)CCCCCCCCCCCCC)[C@@H]2O)O[C@H](CO[C@]2(C(=O)O)C[C@@H](O[C@]3(C(=O)O)C[C@@H](O)[C@@H](O)[C@@H]([C@H](O)CO)O3)[C@@H](O)[C@@H]([C@H](O)CO)O2)[C@@H](OP(=O)(O)O)[C@@H]1OC(=O)C[C@H](O)CCCCCCCCCCCCC
- Acyl-carrier protein (MNXM740694; keggC:C00229), H4S*, charge 0, SMILES [H]S[*]([H])([H])[H]
- Stearoyl-KDO2-lipid IVA (MNXM814720; keggC:C21999), C114H212N2O38P2, charge 0, SMILES CCCCCCCCCCCCCCCCCC(=O)O[C@H](CCCCCCCCCCCCCCC)CC(=O)N[C@H]1[C@H](OC[C@H]2O[C@H](OP(=O)(O)O)[C@H](NC(=O)C[C@H](O)CCCCCCCCCCCCCCC)[C@@H](OC(=O)C[C@H](O)CCCCCCCCCCCCC)[C@@H]2O)O[C@H](CO[C@]2(C(=O)O)C[C@@H](O[C@]3(C(=O)O)C[C@@H](O)[C@@H](O)[C@@H]([C@H](O)CO)O3)[C@@H](O)[C@@H]([C@H](O)CO)O2)[C@@H](OP(=O)(O)O)[C@@H]1OC(=O)C[C@H](O)CCCCCCCCCCCCC
EC numbers: 2.3.1.-

The same reaction in each source database:
- KEGG R12193 (octadecanoyl-[acyl-carrier protein]:KDO2-lipid-IVA O-octadecanoyltransferase): Octadecanoyl-[acyl-carrier protein] + H. pylori KDO2-lipid IVA <=> Stearoyl-KDO2-lipid IVA + Acyl-carrier protein
